SGK1-mediated signaling pathway
Roles of Akt and SGK1 in the Regulation of Renal Tubular Transport. Nobuhiko Satoh, et al. Biomed Res Int. 2015;2015:971697. PMC4600925, Figure 4

SGK1-mediated signaling pathway. Aldosterone stimulates SGK1 via mineralocorticoid receptor (MR), while insulin stimulates SGK1 via IRS/PI3K pathway. SGK1 is phosphorylated twofold by PDK1 and PDK2. Activated SGK1 exerts stimulatory effects on sodium transport through ENaC, NCC, and NHE3. Also, SGK1 regulates potassium secretion through ROMK. SGK1: serum- and glucocorticoid-inducible kinase 1, IRS: insulin receptor substrate, PI3K: phosphatidylinositol 3-kinase, PDK1: phosphoinositide-dependent protein kinase 1, WNK1: with-no-lysine kinase 1, ENaC: epithelial Na+ channel, ROMK: renal outer medullary potassium channel, and NHE3: sodium-proton exchanger 3.

Automatic matches of the figure's words to Homo sapiens gene names (unchecked): PDK2, PDK1, WNK1, SGK1
